Iron-dependent CDK1 activity promotes lung carcinogenesis via activation of the GP130/STAT3 signaling pathway
Iron-dependent CDK1 activity promotes lung carcinogenesis via activation of the GP130/STAT3 signaling pathway. Yanbin Kuang, et al. Cell Death Dis. 2019 Apr;10(4):297. PMC6443808, F7

Iron binds CDK1 and enhances its activity to phosphorylate 4E-BP1, which in turn increases GP130 cap-dependent translation and downstream JAK/STAT3 signaling upon IL-6 binding
